Regulator: GRK3
Type: protein
Organism: Homo sapiens
Identifier: P35626
Protein name: G protein-coupled receptor kinase 3

Targets:
GRK3 down-regulates the activity of BDKRB2 by phosphorylation at Ser366, Ser373, Ser375. PMID 11517230
GRK3 down-regulates the activity of C3AR1 by phosphorylation. PMID 21799898
GRK3 down-regulates the activity of CCR5 by phosphorylation at Ser342, Ser337, Ser349, Ser336. PMID 10085131
GRK3 down-regulates the activity of OPRM1 by phosphorylation at Thr182. PMID 11060299
GRK3 down-regulates the activity of TBXA2R by phosphorylation at Ser357, Ser239. PMID 16956790